Glycosphingolipid biosynthesis - ganglio series

28 reactions in ModelSEED biochemistry, ordered through shared intermediates.

1. UDP-N-Acetyl-D-galactosamine:(N-acetylneuraminyl)-D-galactosyl--D-glucosylceramide N-acetyl-D-galactrosaminyltransferase (rxn02494): UDP-N-acetyl-D-galactosamine + LacCer <=> UDP + H+ + GA2. EC 2.4.1.92
2. R05111 (rxn03461): UDP-galactose + GA2 <=> UDP + H+ + CPD-19631. EC 2.4.1.62
3. unnamed reaction (rxn39555): CMP-N-acetylneuraminate + CPD-19631 <=> CMP + GM1b
4. unnamed reaction (rxn39556): CMP-N-acetylneuraminate + GM1b <=> CMP + GD1c
5. CMP-N-acetylneuraminate:lactosylceramide alpha-2,3-N-acetylneuraminyltransferase (rxn06393): CMP-N-acetylneuraminate + LacCer <=> CMP + H+ + GM3. EC 2.4.99.11, 2.4.99.9
6. CMP-N-acetylneuraminate:alpha-N-acetylneuraminyl-2,3-beta-D-galactoside alpha-2,8-N-acetylneuraminyltransferase (rxn06735): CMP-N-acetylneuraminate + GM3 <=> CMP + H+ + GD3. EC 2.4.99.8
7. (N-Acetylneuraminyl)-galactosylglucosylceramide N-acetylgalactosaminyltransferase (rxn03459): UDP-N-acetyl-D-galactosamine + GD3 <=> UDP + H+ + GD2. EC 2.4.1.92
8. R05110 (rxn03460): UDP-galactose + GD2 <=> UDP + H+ + GD1b. EC 2.4.1.62
9. R05116 (rxn03466): CMP-N-acetylneuraminate + GD1b <=> CMP + H+ + GT1b. EC 2.4.99.2, 2.4.99.4
10. unnamed reaction (rxn39549): CMP-N-acetylneuraminate + GT1b <=> CMP + GQ1b
11. CMP-N-acetylneuraminate:alpha-N-acetylneuraminyl-2,3-beta-D-galactoside alpha-2,8-N-acetylneuraminyltransferase (rxn03184): CMP-N-acetylneuraminate + GD1a <=> CMP + H+ + GT1a. EC 2.4.99.-, 2.4.99.8
12. (N-Acetylneuraminyl)-galactosylglucosylceramide N-acetylgalactosaminyltransferase (rxn06736): UDP-N-acetyl-D-galactosamine + GM3 <=> UDP + H+ + GM2. EC 2.4.1.92
13. N-Acetyl-D-galactosaminyl-(N-acetylneuraminyl)-D-galactosyl-D- glucosylceramide N-acetylhexosaminohydrolase (rxn06737): H2O + GM2 <=> N-Acetyl-D-chondrosamine + GM3. EC 3.2.1.52
14. UDPgalactose:N-acetyl-D-galactosaminyl-(N-acetylneuraminyl)-D-galactosyl-D-glucosyl-N-acylsphingosine beta-1,3-D-galactosyltransferase (rxn06749): UDP-galactose + GM2 <=> UDP + H+ + GM1. EC 2.4.1.62
15. CMP-N-acetylneuraminate:D-galactosyl-N-acetyl-D-galactosaminyl-(N-acetylneuraminyl)-D-galactosyl-D-glucosylceramide N-acetylneuraminyltransferase (rxn06758): CMP-N-acetylneuraminate + GM1 <=> CMP + H+ + GD1a. EC 2.4.99.2, 2.4.99.4
16. unnamed reaction (rxn39547): CMP-N-acetylneuraminate + GD1a <=> CMP + GT1aalpha
17. D-Galactosyl-N-acetyl-D-galactosaminyl-(N-acetylneuraminyl)-D- galactosyl-D-glucosylceramide galactohydrolase (rxn11612): H2O + GM1 <=> Galactose + GM2. EC 3.2.1.23
18. N-Acetyl-D-galactosaminyl-(N-acetylneuraminyl)-D-galactosyl-D- glucosylceramide N-acetylhexosaminohydrolase (rxn15478): H2O + GM2 <=> N-Acetyl-beta-D-galactosamine + GM3. EC 3.2.1.52
19. R06010 (rxn15483): H2O + GM1 <=> beta D-Galactose + GM2. EC 3.2.1.23
20. R06010 (rxn15484): H2O + GM1 <=> alpha-D-Galactose + GM2. EC 3.2.1.23
21. unnamed reaction (rxn39546): GDP-L-fucose + GM1 <=> GDP + Fucosyl-GM1
22. unnamed reaction (rxn39548): CMP-N-acetylneuraminate + GD3 <=> CMP + GT3
23. unnamed reaction (rxn39551): UDP-N-acetyl-D-galactosamine + GT3 <=> UDP + GT2
24. unnamed reaction (rxn39552): UDP-galactose + GT2 <=> UDP + GT1c
25. unnamed reaction (rxn39553): CMP-N-acetylneuraminate + GT1c <=> CMP + GQ1c
26. unnamed reaction (rxn39554): CMP-N-acetylneuraminate + GQ1c <=> CMP + GP1c
27. unnamed reaction (rxn39550): CMP-N-acetylneuraminate + GT1b <=> CMP + GQ1balpha
28. unnamed reaction (rxn39557): CMP-N-acetylneuraminate + GM1b <=> CMP + GD1a